Dibutyl Phthalate
Chrysemys picta, Comparative Toxicogenomics Database, MeSH D003993

Interactions in context:
- Dibutyl Phthalate binds to and results in increased activity of ESR1 protein (PMID 33049310)
